EC 3.4.21.68: t-plasminogen activator

Other names: tissue plasminogen activator; tissue-type plasminogen activator; tPA
Class: Hydrolases (EC 3.-.-.-) > Acting on peptide bonds (peptidases) (EC 3.4.-.-) > Serine endopeptidases (EC 3.4.21.-)
Reaction catalysed:
- Specific cleavage of Arg-|-Val bond in plasminogen to form plasmin
Comments:
- From a wide variety of mammalian tissues, especially endothelial cells.
- Secreted as a single chain precursor which is cleaved to a two-chain form by plasmin.
- Activity is considerably enhanced by fibrin.
- Belongs to peptidase family S1.
- Formerly EC 3.4.21.31 and EC 3.4.99.26.

Swiss-Prot proteins (10 in 7 organisms):
- Bos taurus (Bovine): PLAT (Q28198)
- Desmodus rotundus (Vampire bat): P98119, P15638, P98121, P49150
- Homo sapiens (Human): PLAT (P00750)
- Mus musculus (Mouse): Plat (P11214)
- Pongo abelii (Sumatran orangutan) (Pongo pygmaeus abelii): PLAT (Q5R8J0)
- Rattus norvegicus (Rat): Plat (P19637)
- Sus scrofa (Pig): PLAT (Q8SQ23)
